(GalNAc)1 (GlcNAc)3 (LFuc)1 (Man)2
KEGG glycan G12185

[Properties]
Mass: 1301.2
Composition: (GalNAc)1 (GlcNAc)3 (LFuc)1 (Man)2

[Cross-references]
CCSD:
GlyTouCan: G00469BS
JCGGDB: JCGG-STR015883
